Drug group: Oxedrine
KEGG drug group DG00217

## Class
* Cardiovascular agent
* DG01703  Cardiotonic
* DG01702  Phenethylamine cardiotonic
* DG01456  Adrenergic receptor agonist
* DG01450  alpha-Adrenergic receptor agonist

## Members
* D07148  Oxedrine (BAN)
* D08308  Oxedrine tartrate
* D08309  Oxedrine hydrochloride

## Comment
* ATC code: C01CA08 S01GA06
